Ligand: cholic acid
Type: metabolite, approved drug

Targets:
Farnesoid X receptor (agonist; pEC50 4.0-5.0; PMID 10334993, 10360171)
GPBA receptor [GPBAR1] (agonist, full agonist; pEC50 5.0; human; PMID 12419312)